captax
Oncorhynchus mykiss, Comparative Toxicogenomics Database, MeSH C005563

Captax results in increased activity of protein:
- GSR (PMID 16144723)
